Azacitidine (JAN/USAN/INN)
KEGG drug D03021
Also called: Vidaza (TN)

Properties:
Formula: C8H12N4O5
Exact mass: 244.0808
Mol weight: 244.20

Efficacy:
Antineoplastic, Antimetabolite

Diseases:
Myelodysplastic syndrome

Targets:
DNMT

Pathways of the targets:
Cysteine and methionine metabolism (hsa00270)
MicroRNAs in cancer (hsa05206)

Classification:
Anatomical Therapeutic Chemical (ATC) classification > L ANTINEOPLASTIC AND IMMUNOMODULATING AGENTS > L01 ANTINEOPLASTIC AGENTS > L01B ANTIMETABOLITES > L01BC Pyrimidine analogues > L01BC07 Azacitidine
USP drug classification > Antineoplastics > Antimetabolites > Azacitidine
Therapeutic category of drugs in Japan > 4  Agents affecting cellular function > 42  Antineoplastics > 429  Miscellaneous > 4291  Other Antitumors
Target-based classification of drugs > Enzymes > Transferases (EC2) > Methyltransferases > DNMT
New drug approvals in the USA [br08319.html] > New molecular entities and new therapeutic biological products
New drug approvals in Europe [br08329.html] > European public assessment reports (EPAR) authorised medicine
New drug approvals in Japan [br08318.html] > Drugs with new active ingredients
New drug approvals in the USA, Europe and Japan [br08328.html] > Approval dates by FDA, EMA and PMDA

Comment:
Cytidine analog
Same as: C11262
Therapeutic category: 4291
ATC code: L01BC07
Product: D03021<JP/US>

Cross-references:
CAS: 320-67-2
PubChem: 17397176
PDB-CCD: 5AE[PDBj]
LigandBox: D03021
NIKKAJI: J1.523G
